Category: chordin
Organism: Homo sapiens
Source: HGNC, functional category of intercellular communication
Parent category: ligand

Members (5):
- CHRD, CHRDL1, CHRDL2, VWC2, VWC2L